Caption: Schematic view of 2 acting on the CN/NFAT signaling pathway.
Paper: Immunosuppressive Cytochalasins from the Mangrove Endophytic Fungus Phomopsis asparagi DHS-48. Zhao Feng, et al. Mar Drugs. 2022 Aug;20(8):526. PMC9409992, F7
Pathway figure: Immunosuppressive Cytochalasins from the Mangrove Endophytic Fungus Phomopsis asparagi DHS-48
